TCF3 (transcription factor 3 (E2A immunoglobulin enhancer binding factors E12/E47))
Signalling relations curated in SPIKE. Organism: Homo sapiens.

- Upstream: CREB1 activates (+) TCF3 by transcription regulation. CREB1 TF target genes [Sherman 2010, PMID 20864035]
- Upstream: MAPK3 inhibits (-) TCF3 by phosphorylation [Nie 2003, PMID 14592976]
- Upstream: ID3 inhibits (-) TCF3 by physical interaction [Bain 2001, PMID 11175815] [Ko 2004, PMID 15016815] [Alberola-Ila 2003, PMID 12614353]
- Interacts with: TWIST1 [PMID 10749989]; RUNX1T1 (IP) [PMID 16713569]; ID2 [PMID 1922066]; LMX1A [PMID 9199284]; SCLY (Y2H) [PMID 9824680]; ASCL1 (Y2H) [PMID 17145710]; ASH1L (Y2H) [PMID 10903890]; RUVBL1 (Y2H) [PMID 17145710]; ID1 [PMID 1922066]; SKP2 [PMID 14592976]; PSMD4 [PMID 9235903]; RUVBL2 (Y2H) [PMID 17145710]